Organism: Burkholderia ambifaria (strain ATCC BAA-244 / DSM 16087 / CCUG 44356 / LMG 19182 / AMMD) (Burkholderia cepacia (strain AMMD))

Sub-pathway: D-ribose 5-phosphate from D-ribulose 5-phosphate (non-oxidative stage)
Step 1 of 1: Ribose-5-phosphate isomerase A, gene rpiA (Bamb_1450), UniProt Q0BFR5, EC 5.3.1.6
  aldehydo-D-ribose 5-phosphate = D-ribulose 5-phosphate [RHEA:14657]
  Function: Catalyzes the reversible conversion of ribose-5-phosphate to ribulose 5-phosphate.
  Evidence for the pathway: by sequence model

Sub-pathway: D-glyceraldehyde 3-phosphate and beta-D-fructose 6-phosphate from D-ribose 5-phosphate and D-xylulose 5-phosphate (non-oxidative stage)
Step 2 of 3: Transaldolase, gene tal (Bamb_2374), UniProt Q0BD43, EC 2.2.1.2
  D-sedoheptulose 7-phosphate + D-glyceraldehyde 3-phosphate = D-erythrose 4-phosphate + beta-D-fructose 6-phosphate [RHEA:17053]
  Location: Cytoplasm
  Function: Transaldolase involved in the non-oxidative phase in the pentose phosphate pathway. Catalyzes the reversible conversion of sedoheptulose-7-phosphate and D-glyceraldehyde 3-phosphate into erythrose-4-phosphate and beta-D-fructose 6-phosphate. Transaldolase is important for the balance of metabolites in the pentose-phosphate pathway.
  Evidence for the pathway: by sequence model

Pathway: pentose phosphate pathway (carbohydrate degradation) in Burkholderia ambifaria (strain ATCC BAA-244 / DSM 16087 / CCUG 44356 / LMG 19182 / AMMD) (Burkholderia cepacia (strain AMMD)).
